Caption: Hippo pathway mediates the activity of miRNAs inducing cardiomyocyte proliferation. a The active dephosphorylated form if YAP/TAZ localizes to the nucleus and associates with TEAD transcription factors to drive cell proliferation genes expression. b miR-199a-3p, miR-1825, miR-302d, miR-373 and miR-33b downregulate cofilin 2, which disassembles actin filaments. The resulting cytoskeletal rearrangement leads to YAP activation and nuclear localization. c When Hippo signaling is on, MST1/2 activate LATS1/2 kinases, which in turn phosphorylate and inactivate the downstream effectors YAP and TAZ. miR-302/367 complex directly targets the expression of MST1, LATS2 and MOB1B, thereby blocking the Hippo signaling. miR-1825 activates miR-199a-3p, resulting in the downregulation of its target genes TAOK1 and β-TrCP, eventually leading to Hippo pathway repression and prevention of YAP degradation. miR-31a-5p downregulates RhoBTB1 and results in Hippo deactivation
Paper: Non-coding RNAs: emerging players in cardiomyocyte proliferation and cardiac regeneration. Naisam Abbas, et al. Basic Res Cardiol. 2020;115(5):52. PMC7398957, F2
Pathway figure: Hippo pathway mediates the activity of miRNAs inducing cardiomyocyte proliferation
